Protein complexes predicted from mass spectrometry experiments, hu.MAP 3.0, confidence level 1 of 6 (1 is the highest)
Organism: Homo sapiens

Complex 02040.1: SNX15, HOXC10
Complex 02041.1: CLIC3, PROSER2, SLC25A43
Complex 02042.1: PODXL, PTPRG, NATD1
Complex 02043.1: GJB7, GPRIN1, PAG1, PROCR, EFR3B
Complex 02044.1: RNF40, RNF20, WAC, IL36A
Complex 02045.1: DIDO1, MRPL46
Complex 02046.1: IFNA21, IFI44L, IFI44
Complex 02047.1: UBE2H, STAC2
Complex 02048.1: FAM9B, MNS1
Complex 02049.1: LHX8, FIGLA
Complex 02050.1: EIF4E2, GIGYF1
Complex 02051.1: OR7A5, SLC25A42
Complex 02052.1: MRRF, NFU1
Complex 02053.1: HBQ1, HID1
Complex 02054.1: INTS3, COMTD1
Complex 02055.1: AKT1, ABHD15, AKT3
Complex 02056.1: POU3F1, SSU72
Complex 02057.1: SUMO3, UBE2I
Complex 02058.1: BCAT1, MORN5
Complex 02059.1: EFR3A, RAET1L, ERICH5, ZDHHC23
Complex 02060.1: CADPS2, SAXO5, ANKFY1
Complex 02061.1: METAP2, TC2N, GPBP1L1
Complex 02062.1: LCN1, SPATA4
Complex 02063.1: CSK, MATK, PAG1
Complex 02064.1: HK2, HK3
Complex 02065.1: SPANXN2, GTF3C6
Complex 02066.1: TGDS, LCMT1
Complex 02067.1: SNCA, MAN2C1
Complex 02068.1: GATA1, OTOF
Complex 02069.1: COL1A1, COL1A2, UBXN11, CBLL2
Complex 02070.1: ISM2, DPY19L3, RSPO3
Complex 02071.1: PYCR1, PYCR2, NSUN5
Complex 02072.1: C6orf132, RAPH1, BAIAP2
Complex 02073.1: KLHL18, CUL3, KLHL24, KCTD20, BTBD10, KLHL42, KLHL13
Complex 02074.1: CRIPTO, RAC1
Complex 02075.1: CDO1, TXNRD1, TXNRD2
Complex 02076.1: CISD3, ADAM33, TMEM39B
Complex 02077.1: RTN3, FAM241B
Complex 02078.1: SLC8A1, ACVR1B, FKBP1B, ACVR1, KCNK18, TMEM204
Complex 02079.1: LSM14A, PRMT8
